# Ritodrine
KEGG compound C07239

[Properties]
- Formula: C17H21NO3
- Exact mass: 287.1521
- Mol weight: 287.35

[Comment]
- Same as: D02359

[Cross-references]
- CAS: 26652-09-5
- PubChem: 9448
- PDB-CCD: YIF[PDBj]
- NIKKAJI: J243.804F
